Copper-microRNA Pathway Is Integrated with Developmental and Environmental Stress Responses in Arabidopsis thaliana
The Copper-microRNA Pathway Is Integrated with Developmental and Environmental Stress Responses in Arabidopsis thaliana. Ana Perea-García, et al. Int J Mol Sci. 2021 Sep;22(17):9547. PMC8430956, F9

Model of the interplay between the SPL7/Cu-miRNA pathway and the miR156-SPL module. SPL7 mediated the transcriptional regulation of Cu-miRNA, such as miR408 and miR398, and possibly the miR156. miR156 expression by targeting MRE-SPL, such as SPL3, controls their transcriptional function. MRE-SPL might compete with non-MRE-SPL, such as SPL7, to bind cis-elements (GTACs) in the SPL target promoters precluding transcriptional productive binding. Thus, miR156 could ultimately control the MRE-SPL/non-MRE-SPL ratio and, subsequently, their functionality. This control is exemplified by the balance between SPL3 and SPL7, as demonstrated by a Cu deficiency attenuated transcriptional response in the SPL3OE plants. The effects on Cu-miRNA include both common (miR408) and specific (miR398) responses depending on other environmental conditions and the degree to which the plant life cycle has progressed.
